Reaction: nitrite (MNXM107) + 3 menaquinol-8 (MNXM1368770) + 2 H(+) (MNXM1) = 3 menaquinone-8 (MNXM1370054) + NH4(+) (MNXM729302) + 2 H2O (WATER)
Mass and charge balanced.
Compounds:
- nitrite (MNXM107; chebi:16301), NO2, charge -1, SMILES O=N[O-]
- menaquinol-8 (MNXM1368770; chebi:61684), C51H74O2, charge 0, SMILES CC(C)=CCC/C(C)=C/CC/C(C)=C/CC/C(C)=C/CC/C(C)=C/CC/C(C)=C/CC/C(C)=C/CC/C(C)=C/CC1=C(C)C(O)=C2C=CC=CC2=C1O
- H(+) (MNXM1; mnx:PROTON), H, charge 1, SMILES [H+]
- menaquinone-8 (MNXM1370054; chebi:44027), C51H72O2, charge 0, SMILES CC(C)=CCC/C(C)=C/CC/C(C)=C/CC/C(C)=C/CC/C(C)=C/CC/C(C)=C/CC/C(C)=C/CC/C(C)=C/CC1=C(C)C(=O)C2=C(C=CC=C2)C1=O
- NH4(+) (MNXM729302; chebi:28938), H4N, charge 1, SMILES [H][N+]([H])([H])[H]
- H2O (WATER; mnx:WATER), H2O, charge 0, SMILES [H]O[H]

The same reaction in each source database:
- ModelSEED: H+ + Nitrite + 3 Menaquinol 8 = 2 H2O + NH3 + 3 Menaquinone 8
- VMH: 2 h + 3 Menaquinol 8 + Nitrite => 2 Water + Ammonium + 3 Menaquinone 8

Names: nitrite Reductase (Menaquinole-8, periplasm); NTRIR4pp; nitrite Reductase (Menaquinole-8)

Source identifiers: ModelSEED rxn13648, VMH NTRIR4
MetaNetX MNXR137606
